A proposed functional role for PKC BII in colon carcinogenesis
Overexpression of Protein Kinase C βII Induces Colonic Hyperproliferation and Increased Sensitivity to Colon Carcinogenesis . Nicole R. Murray, et al. J Cell Biol. 1999 May 17;145(4):699-711. PMC2133187, F8

Model of a proposed functional role for PKC βII in colon carcinogenesis. PKC βII is proposed to function in the Wnt signaling pathway in the colonic epithelium. (A) During embryogenesis, Wnt signals through Dsh to PKC βII, which phosphorylates GSK-3β to inhibit its activity. β-catenin levels rise, leading to Tcf-dependent activation of transcription of growth-related genes. (B) In the adult colonocyte, Wnt is not present, GSK-3β activity is constitutively high, and APC binds β-catenin and targets it for degradation. (C) In transgenic PKC βII mice, PKC βII levels and activity are elevated. PKC βII can induce phosphorylation and inactivation of GSK-3β. β-catenin levels rise and Tcf-dependent transcription of growth-related genes is induced, leading to increased proliferation. Similarly, AOM treatment leads to increased expression of PKC βII stimulating this proliferative pathway during colon carcinogenesis. Biochemical evidence suggests that PKC βII can be activated by various lipid components of a cancer-promotive diet, including free fatty acids, secondary bile acids, and bacterially-derived DAG. Direct stimulation of PKC βII by these factors leads to Wnt-independent activation of the APC/β-catenin signaling pathway, hyperproliferation, and enhanced susceptibility to colon carcinogenesis.

Text mining of the figure suggests these Mus musculus genes: Apc, Ctnnb1, 106821731
